# PCNA (proliferating cell nuclear antigen)

Organism: Homo sapiens
Source: CollecTRI2
Regulator class: candidate transcription cofactor
Content: signed links from curated resources and from text mining of abstracts (ExTRI2); counts in brackets are statements of an increase or a decrease

Activated targets (85):
- AKT1 (AKT serine/threonine kinase 1): ExTRI2 (2 up, 0 down); PMID 25482932, 25036435, 36564470
- APEX1 (apurinic/apyrimidinic endodeoxyribonuclease 1): ExTRI2; PMID 23485469, 23846616
- APEX2 (apurinic/apyrimidinic endodeoxyribonuclease 2): ExTRI2 (2 up, 0 down); PMID 19443450
- BAX (BCL2 associated X, apoptosis regulator): ExTRI2 (2 up, 0 down); PMID 12379243, 21253613
- BCL2L1 (BCL2 like 1): ExTRI2; PMID 18676681
- CCNA2 (cyclin A2): ExTRI2 (4 up, 0 down); PMID 10091992, 10487162, 11340163, 35778531, 33996604
- CCNB1 (cyclin B1): ExTRI2 (3 up, 0 down); PMID 9218875, 8562487, 9514874, 22253775, 35778531, 33996604
- CCNB2 (cyclin B2): ExTRI2; PMID 35778531
- CCND1 (cyclin D1): ExTRI2 (3 up, 0 down); PMID 25333998, 9199319, 25482932, 28051254, 22776845, 8547115, 11592102, 35778531 and 2 more
- CD274 (CD274 molecule): ExTRI2; PMID 29399387
- CDC25C (cell division cycle 25C): ExTRI2; PMID 34390769, 23567337
- CDK1 (cyclin dependent kinase 1): ExTRI2 (6 up, 0 down); PMID 17070905, 8441405, 19061641, 8104336, 8336738, 27510577, 1483349
- CDK2 (cyclin dependent kinase 2): ExTRI2 (3 up, 0 down); PMID 10487162, 19061641, 12351729, 10856233, 30472117
- CDK4 (cyclin dependent kinase 4): ExTRI2; PMID 17070905, 25333998
- CDK6 (cyclin dependent kinase 6): ExTRI2 (3 up, 0 down); PMID 11739795, 10368294, 15664993
- CDK8 (cyclin dependent kinase 8): ExTRI2; PMID 22379099
- CDKN2C (cyclin dependent kinase inhibitor 2C): ExTRI2; PMID 29298882
- CEACAM6 (CEA cell adhesion molecule 6): ExTRI2; PMID 26374831
- CYBA (cytochrome b-245 alpha chain): ExTRI2; PMID 25783768
- DAXX (death domain associated protein): ExTRI2; PMID 17070905
- DNAH8 (dynein axonemal heavy chain 8): ExTRI2 (2 up, 1 down); PMID 7651383, 15479830, 1967833
- E2F1 (E2F transcription factor 1): ExTRI2 (3 up, 0 down); PMID 36157935, 11961668, 17459956
- EGR1 (early growth response 1): ExTRI2; PMID 25741012
- EIF2AK2 (eukaryotic translation initiation factor 2 alpha kinase 2): ExTRI2; PMID 12928526, 9422082
- ERCC4 (ERCC excision repair 4, endonuclease catalytic subunit): ExTRI2 (2 up, 0 down); PMID 18948279, 12675797
- EREG (epiregulin): ExTRI2; PMID 15565522
- F2RL1 (F2R like trypsin receptor 1): ExTRI2; PMID 10365757
- FAN1 (FANCD2 and FANCI associated nuclease 1): ExTRI2; PMID 37549289
- FEN1 (flap structure-specific endonuclease 1): ExTRI2 (18 up, 0 down); PMID 18948279, 36539424, 16216273, 10744741, 11641413, 9214649, 19208620, 12683998 and 10 more
- FOXJ2 (forkhead box J2): ExTRI2; PMID 22246994
- FOXM1 (forkhead box M1): ExTRI2 (2 up, 0 down); PMID 15024056
- FURIN (furin, paired basic amino acid cleaving enzyme): ExTRI2; PMID 11181735
- FUS (FUS DNA/RNA binding protein): ExTRI2; PMID 19001268
- GEM (GTP binding protein overexpressed in skeletal muscle): ExTRI2; PMID 23602967
- HSPA4 (heat shock protein family A (Hsp70) member 4): ExTRI2; PMID 9307847
- IFNG (interferon gamma): ExTRI2; PMID 38075560, 33288556
- IL2 (interleukin 2): ExTRI2; PMID 38075560
- ITGAV (integrin subunit alpha V): ExTRI2; PMID 12649739
- JUN (Jun proto-oncogene, AP-1 transcription factor subunit): ExTRI2; PMID 18676681
- MAPK1 (mitogen-activated protein kinase 1): ExTRI2; PMID 25425962
- MAPK6 (mitogen-activated protein kinase 6): ExTRI2; PMID 17070905
- MAPK8 (mitogen-activated protein kinase 8): ExTRI2; PMID 17070905
- MDM2 (MDM2 proto-oncogene): ExTRI2; PMID 17070905, 16861890
- MSLN (mesothelin): ExTRI2 (2 up, 0 down); PMID 2566918, 2154300
- MUS81 (MUS81 structure-specific endonuclease subunit): ExTRI2; PMID 28969641
- MYBL2 (MYB proto-oncogene like 2): ExTRI2 (2 up, 0 down); PMID 9012818, 9094315, 10593981, 11781832
- MYC (MYC proto-oncogene, bHLH transcription factor): ExTRI2 (4 up, 0 down); PMID 11832013, 11600998, 28051254, 9071960
- NEIL1 (nei like DNA glycosylase 1): ExTRI2 (2 up, 0 down); PMID 20338831, 18662981
- NEIL2 (nei like DNA glycosylase 2): ExTRI2; PMID 18032376
- NPM1 (nucleophosmin 1): ExTRI2; PMID 18454140, 30478982
- OCLN (occludin): ExTRI2; PMID 26819706
- PCSK5 (proprotein convertase subtilisin/kexin type 5): ExTRI2; PMID 11882580
- PDGFB (platelet derived growth factor subunit B): ExTRI2; PMID 17043664
- PDK4 (pyruvate dehydrogenase kinase 4): ExTRI2; PMID 22705769
- PLK1 (polo like kinase 1): ExTRI2 (2 up, 0 down); PMID 17070905, 27068477
- PMS1 (PMS1 homolog 1, mismatch repair system component): ExTRI2; PMID 36215471
- POLA1 (DNA polymerase alpha 1, catalytic subunit): ExTRI2; PMID 20545304, 16935576, 2466832
- POLB (DNA polymerase beta): ExTRI2; PMID 15556996, 31184586
- POLD1 (DNA polymerase delta 1, catalytic subunit): ExTRI2 (23 up, 0 down); PMID 7662654, 11641413, 2573521, 7911228, 15726626, 10051561, 23610416, 1352873 and 19 more
- POLG (DNA polymerase gamma, catalytic subunit): ExTRI2 (4 up, 0 down); PMID 7488169
- POLH (DNA polymerase eta): ExTRI2; PMID 17545166, 19001268, 23076824, 20060369
- POLI (DNA polymerase iota): ExTRI2; PMID 11532029
- POLK (DNA polymerase kappa): ExTRI2; PMID 11784855, 24848457
- POLL (DNA polymerase lambda): ExTRI2; PMID 11024016
- POLM (DNA polymerase mu): ExTRI2 (2 up, 0 down); PMID 18931444, 15342632
- PRIMPOL (primase and DNA directed polymerase): ExTRI2; PMID 25550423
- PTTG1 (PTTG1 regulator of sister chromatid separation, securin): ExTRI2; PMID 11340163
- RAD18 (RAD18 E3 ubiquitin protein ligase): ExTRI2; PMID 19013543
- RFC1 (replication factor C subunit 1): ExTRI2; PMID 7651383
- ROCK1 (Rho associated coiled-coil containing protein kinase 1): ExTRI2; PMID 30478982
- SEC23IP (SEC23 interacting protein): ExTRI2 (2 up, 0 down); PMID 11201990
- SERPINE1 (serpin family E member 1): ExTRI2; PMID 9598841
- SNAI1 (snail family transcriptional repressor 1): ExTRI2; PMID 30858175
- SPP1 (secreted phosphoprotein 1): ExTRI2; PMID 11231351
- STAT3 (signal transducer and activator of transcription 3): ExTRI2 (2 up, 0 down); PMID 29803172
- STAT5A (signal transducer and activator of transcription 5A): ExTRI2; PMID 17070905
- TERT (telomerase reverse transcriptase): ExTRI2; PMID 30531861
- TJP1 (tight junction protein 1): ExTRI2; PMID 26819706
- TNF (tumor necrosis factor): ExTRI2; PMID 21253613, 32227673
- TNFRSF1B (TNF receptor superfamily member 1B): ExTRI2; PMID 21253613
- TRAF5 (TNF receptor associated factor 5): ExTRI2; PMID 22484641
- UCHL1 (ubiquitin C-terminal hydrolase L1): ExTRI2; PMID 21556508
- UNG (uracil DNA glycosylase): ExTRI2 (3 up, 0 down); PMID 18562313, 16216562, 7534293
- USP1 (ubiquitin specific peptidase 1): ExTRI2; PMID 33619839
- ZEB1 (zinc finger E-box binding homeobox 1): ExTRI2; PMID 11731009

Repressed targets (32):
- CDKN1A (cyclin dependent kinase inhibitor 1A): ExTRI2 (6 up, 14 down); PMID 32481484, 12379243, 17997402, 15917306, 36157935, 18414052, 37940188, 27806345 and 25 more
- DCTN6 (dynactin subunit 6): ExTRI2 (0 up, 2 down); PMID 9927425, 15271792, 17997402, 9927424
- WNT4 (Wnt family member 4): ExTRI2; PMID 29741967
- MIR200A (microRNA 200a): ExTRI2; PMID 31266372
- DTL (denticleless E3 ubiquitin protein ligase adapter): ExTRI2; PMID 33557942, 21828267
- NPHS2 (NPHS2 stomatin family member, podocin): ExTRI2; PMID 29741967
- PPARG (peroxisome proliferator activated receptor gamma): ExTRI2; PMID 28915506
- MLIP (muscular LMNA interacting protein): ExTRI2; PMID 11042674
- NCR2 (natural cytotoxicity triggering receptor 2): ExTRI2; PMID 29875773, 23527218
- CDT1 (chromatin licensing and DNA replication factor 1): ExTRI2 (2 up, 6 down); PMID 37940188, 18184650, 22479651, 23029527, 33557942, 17042960, 30301766, 24906324 and 4 more
- CASP9 (caspase 9): ExTRI2; PMID 26906922
- RPS6KA5 (ribosomal protein S6 kinase A5): ExTRI2; PMID 24142296
- DNTT (DNA nucleotidylexotransferase): ExTRI2 (0 up, 2 down); PMID 11554927
- TDG (thymine DNA glycosylase): ExTRI2 (0 up, 2 down); PMID 24962565
- CDKN2A (cyclin dependent kinase inhibitor 2A): ExTRI2; PMID 33959155, 16951325
- PSME3 (proteasome activator subunit 3): ExTRI2; PMID 22415115
- CDKN1B (cyclin dependent kinase inhibitor 1B): ExTRI2 (1 up, 4 down); PMID 9927425, 17997402, 15271792, 9199319, 10605005, 23098518, 20036235, 10896783 and 1 more
- CDKN1C (cyclin dependent kinase inhibitor 1C): ExTRI2 (0 up, 2 down); PMID 24098681, 25861374, 37469742, 31976094, 11737597
- CHEK1 (checkpoint kinase 1): ExTRI2; PMID 17274954
- KMT5A (lysine methyltransferase 5A): ExTRI2 (1 up, 1 down); PMID 21035370, 37940188, 33557942, 21220508
- RARA (retinoic acid receptor alpha): ExTRI2; PMID 16055921
- GSK3B (glycogen synthase kinase 3 beta): ExTRI2 (1 up, 2 down); PMID 31607135, 30858175, 25482932
- MGMT (O-6-methylguanine-DNA methyltransferase): ExTRI2; PMID 29510343
- CKM (creatine kinase, M-type): ExTRI2 (0 up, 2 down); PMID 8995365
- TP53 (tumor protein p53): ExTRI2 (1 up, 3 down); PMID 12379243, 34390769, 34289085, 23098518, 20932471
- PAX2 (paired box 2): ExTRI2; PMID 29741967
- IL1A (interleukin 1 alpha): ExTRI2; PMID 16619041
- DDB2 (damage specific DNA binding protein 2): ExTRI2; PMID 24200966
- ESPL1 (extra spindle pole bodies like 1, separase): ExTRI2; PMID 15897183
- CDH1 (cadherin 1): ExTRI2 (1 up, 1 down); PMID 21846773, 30858175, 26819706
- BCL2 (BCL2 apoptosis regulator): ExTRI2; PMID 21253613, 17345763
- CASP3 (caspase 3): ExTRI2 (1 up, 1 down); PMID 21253613, 26906922

Targets with no sign in the literature, given a positive sign by the database's default rules (66):
- CHEK2 (checkpoint kinase 2): ExTRI2; PMID 25333998
- ZRANB3 (zinc finger RANBP2-type containing 3): ExTRI2; PMID 28621305
- MSH6 (mutS homolog 6): ExTRI2; PMID 11062484
- FBH1 (F-box DNA helicase 1): ExTRI2; PMID 23677613
- JUND (JunD proto-oncogene, AP-1 transcription factor subunit): ExTRI2; PMID 18676681
- GATA2 (GATA binding protein 2): ExTRI2; PMID 17255359
- ELN (elastin): ExTRI2; PMID 23160093
- YWHAZ (tyrosine 3-monooxygenase/tryptophan 5-monooxygenase activation protein zeta): ExTRI2; PMID 25169136
- CCNY (cyclin Y): ExTRI2; PMID 29557391
- RELA (RELA proto-oncogene, NF-kB subunit): ExTRI2; PMID 12509469
- CD44 (CD44 molecule (IN blood group)): ExTRI2; PMID 8863664
- ITGB3BP (integrin subunit beta 3 binding protein): ExTRI2; PMID 11810239
- CCNL2 (cyclin L2): ExTRI2; PMID 14623875
- KCTD10 (potassium channel tetramerization domain containing 10): ExTRI2; PMID 19125419
- ABCA1 (ATP binding cassette subfamily A member 1): ExTRI2; PMID 22732306
- MMP9 (matrix metallopeptidase 9): ExTRI2; PMID 27278284
- SQSTM1 (sequestosome 1): ExTRI2; PMID 28852778
- SLTM (SAFB like transcription modulator): ExTRI2; PMID 31266372
- HSPB1 (heat shock protein family B (small) member 1): ExTRI2; PMID 9307847
- CTAG1A (cancer/testis antigen 1A): ExTRI2; PMID 23312906
- AGFG2 (ArfGAP with FG repeats 2): ExTRI2; PMID 19000830
- BCKDHA (branched chain keto acid dehydrogenase E1 subunit alpha): ExTRI2; PMID 16537916
- KDM5C (lysine demethylase 5C): ExTRI2; PMID 21996408
- CDC6 (cell division cycle 6): ExTRI2; PMID 11102512
- CCNE2 (cyclin E2): ExTRI2; PMID 36157935
- SPRTN (SprT-like N-terminal domain): ExTRI2; PMID 22987070, 25501849
- RB1 (RB transcriptional corepressor 1): ExTRI2; PMID 9823588, 15142382, 28192409, 9449484, 7794807, 7947078, 28197540
- CDK16 (cyclin dependent kinase 16): ExTRI2; PMID 22184064
- EP300 (EP300 lysine acetyltransferase): ExTRI2; PMID 12937166
- IL17RB (interleukin 17 receptor B): ExTRI2; PMID 21828267
- MYBL1 (MYB proto-oncogene like 1): ExTRI2; PMID 9285555
- SAMHD1 (SAM and HD domain containing deoxynucleoside triphosphate triphosphohydrolase 1): ExTRI2; PMID 27815502, 29321329
- GADD45A (growth arrest and DNA damage inducible alpha): ExTRI2; PMID 18414052, 23485469, 7575496
- SDE2 (spliceosome associated SDE2): ExTRI2; PMID 30698750, 27906959, 33553608
- DHX9 (DExH-box helicase 9): ExTRI2; PMID 37285751
- PIK3R1 (phosphoinositide-3-kinase regulatory subunit 1): ExTRI2; PMID 25036435
- PRDM4 (PR/SET domain 4): ExTRI2; PMID 17628511
- SLC13A2 (solute carrier family 13 member 2): ExTRI2; PMID 18938749
- MUTYH (mutY DNA glycosylase): ExTRI2; PMID 16720376
- ENO1 (enolase 1): ExTRI2; PMID 36564470
- NUCLEOLIN (nucleolin multifunctional protein): ExTRI2; PMID 9407125
- ORC1 (origin recognition complex subunit 1): ExTRI2; PMID 11716535
- CYBB (cytochrome b-245 beta chain): ExTRI2; PMID 31732507, 31492810
- VEGFA (vascular endothelial growth factor A): ExTRI2; PMID 25242508, 8611409
- RFC3 (replication factor C subunit 3): ExTRI2; PMID 25541153
- WRNIP1 (WRN helicase interacting protein 1): ExTRI2; PMID 28118071
- CHAF1A (chromatin assembly factor 1 subunit A): ExTRI2; PMID 10938080
- DPYD (dihydropyrimidine dehydrogenase): ExTRI2; PMID 16685392
- HPRT1 (hypoxanthine phosphoribosyltransferase 1): ExTRI2; PMID 29598900
- PGD (phosphogluconate dehydrogenase): ExTRI2; PMID 36564470
- CDKN3 (cyclin dependent kinase inhibitor 3): ExTRI2; PMID 9305916
- DCLRE1A (DNA cross-link repair 1A): ExTRI2; PMID 37316655
- PRKD1 (protein kinase D1): ExTRI2; PMID 9935238
- CDC25A (cell division cycle 25A): ExTRI2; PMID 27580187
- EGFR (epidermal growth factor receptor): ExTRI2; PMID 31266372
- PEG3 (paternally expressed 3): ExTRI2; PMID 26383849
- DNMT1 (DNA methyltransferase 1): ExTRI2; PMID 26383849
- PI3 (peptidase inhibitor 3): ExTRI2; PMID 9376270
- NUP98 (nucleoporin 98 and 96 precursor): ExTRI2; PMID 19000830
- STMN1 (stathmin 1): ExTRI2; PMID 7775200
- LIG1 (DNA ligase 1): ExTRI2; PMID 36539424, 36631479
- CCNE1 (cyclin E1): ExTRI2; PMID 36091953, 33996604
- MEOX2 (mesenchyme homeobox 2): ExTRI2; PMID 16698584
- KCTD13 (potassium channel tetramerization domain containing 13): ExTRI2; PMID 11593007
- SERPINH1 (serpin family H member 1): ExTRI2; PMID 33073635
- CCNF (cyclin F): ExTRI2; PMID 33996604
